PMP22 (Homo sapiens): relations recorded in Comparative Toxicogenomics Database
This database curates links between chemicals and genes. Its gene-to-gene pairs are inferred by rule, often only because both genes are linked to the same chemical, so the cited papers may not show a direct effect.

PMP22 has its expression controlled by INS [PMID 28628672]; NOG [PMID 27188386]; PPARA [PMID 19710929].
PMP22 is affected by (-)-epigallocatechin 3-gallate [PMID 22079256]; 17beta-estradiol [PMID 19619570, 21185374, 31614463]; 2,3,7,8-tetrachlorodibenzodioxine [PMID 15328365, 19619570]; 3-Nitrobenzanthrone [PMID 34036453]; 3-isobutyl-1-methyl-7H-xanthine [PMID 28628672]; 4,4'-sulfonyldiphenol [PMID 25912373, 30951980]; 5-aza-2'-deoxycytidine [PMID 17785578, 23300844]; Arsenic [PMID 29107899]; FREE Fe [PMID 12393473, 16629162, 20368581]; Iron [PMID 12393473, 16629162, 20368581]; L-ascorbic acid [PMID 15034573, 17303424]; Resveratrol [PMID 19167446]; S-(1,2-dichlorovinyl)-L-cysteine [PMID 35811015]; afimoxifene [PMID 21233418]; all-trans-retinoic acid [PMID 21934132, 23724009, 33167477]; atrazine [PMID 22378314]; benzo[a]pyrene [PMID 27901495, 32234424]; bilirubin IXalpha [PMID 20196124]; bis(2-ethylhexyl) phthalate [PMID 31163220]; bisphenol A [PMID 28628672, 29275510, 30951980]; chromium(6+) [PMID 30690063]; cisplatin [PMID 23300844, 27392435]; coumestrol [PMID 19167446]; cyclosporin A [PMID 20106945, 25562108, 27989131]; cytarabine [PMID 21198554].
PMP22 is affected by dexamethasone [PMID 25047013, 28628672]; diallyl disulfide [PMID 36758788]; dorsomorphin [PMID 27188386]; doxorubicin [PMID 29803840]; estrogen [PMID 21233418]; gallic acid [PMID 34408198]; hydrogen peroxide [PMID 20044591]; indometacin [PMID 28628672]; lipopolysaccharide [PMID 35811015]; phenobarbital [PMID 19159669]; pinostrobin [PMID 37777166]; pirinixic acid [PMID 19710929]; potassium chromate [PMID 22079256, 22714537]; quercetin [PMID 21632981]; raloxifene hydrochloride [PMID 21185374]; sarin [PMID 19522546]; silicon dioxide [PMID 25895662]; sodium arsenite [PMID 29107899]; sunitinib [PMID 31533062]; testosterone [PMID 33359661]; trichostatin A [PMID 24935251]; valproic acid [PMID 17963808, 24935251, 25979313, 26272509, 27188386, 28001369]; zinc dichloride [PMID 18947441].